lipoate---protein ligase
KEGG ortholog K03800
Symbol: lplA, lplJ, lipL1
EC: 6.3.1.20

[Reactions catalysed]
* ATP + (R)-Lipoate <=> Diphosphate + Lipoyl-AMP (R07770)
* Lipoyl-AMP + [Lipoyl-carrier protein]-L-lysine <=> Protein N6-(lipoyl)lysine + AMP (R07771)
* ATP + (R)-Lipoate + [Lipoyl-carrier protein]-L-lysine <=> Protein N6-(lipoyl)lysine + AMP + Diphosphate (R11143)
* ATP + Octanoic acid + Lipoyl-carrier protein E2 <=> [Lipoyl-carrier protein E2]-N6-octanoyl-L-lysine + AMP + Diphosphate (R12429)
* ATP + (R)-Lipoate + Glycine cleavage system H <=> Lipoylprotein + AMP + Diphosphate (R12433)
* ATP + Dihydrolipoate <=> Dihydrolipoyl-AMP + Diphosphate (R12434)
* ATP + (R)-Lipoate + Lipoyl-carrier protein E2 <=> Enzyme N6-(lipoyl)lysine + AMP + Diphosphate (R12449)

[Pathways]
* Lipoic acid metabolism (map00785)
* Metabolic pathways (map01100)
* Biosynthesis of cofactors (map01240)

[Functional classification]
* Enzymes > 6. Ligases > 6.3  Forming carbon-nitrogen bonds > 6.3.1  Acid-D-ammonia (or amine) ligases (amide synthases) > 6.3.1.20  lipoate---protein ligase

[Genes in model organisms]
* Escherichia coli K-12 MG1655: lplA
* Bacillus subtilis subsp. subtilis 168: yhfJ
* Schizosaccharomyces pombe (fission yeast): aim22
* Synechocystis sp. PCC 6803: sll0809

[Cross-references]
* COG: COG0095
* GO: 0016979

[References]
* Morris TW et al. Identification of the gene encoding lipoate-protein ligase A of Escherichia coli. Molecular cloning and characterization of the lplA gene and gene product. J Biol Chem 269:16091-100 (1994) PMID:8206909
* Afanador GA et al. Redox-dependent lipoylation of mitochondrial proteins in Plasmodium falciparum. Mol Microbiol 94:156-71 (2014) doi:10.1111/mmi.12753
